One subsystem of OptFlux repository model iAbaylyiV4, a genome-scale metabolic model of Acinetobacter baylyi ADP1: 1 reaction.
The model file names no subsystems; reactions are grouped by the subsystem or pathway that their identifiers have in BiGG, VMH, KEGG or MetaCyc, so a group may be only a fragment of its pathway.

reaction | equation | compartment | EC | gene rule | PMID
glutathione reductase (nadph) | oxidized glutathione + h+ + nadph <-> nadp + 2 reduced glutathione | cytosol | - | - | -

Subsystem: glutathione-peroxide redox reactions